# ATF
Organism: Homo sapiens
Source: UniProt family, subfamily

Members (13):
- ATF1, ATF2, ATF3, ATF6, ATF6B, CREB3, CREB3L1, CREB3L2, CREB3L3, CREB3L4, CREBL2, CREBZF, JDP2